ERD1 (SGD:S000002822)
Organism: Saccharomyces cerevisiae S288C
Type: Gene Ontology causal activity model

Annotated activities:
- ERD1 has no recorded molecular function [GO_REF:0000015]
- ERD1 acts in protein retention in ER lumen [PMID 2178921]
Other statements:
- ERD1 (located in membrane) [PMID 2178921]